Organism: Buchnera aphidicola subsp. Baizongia pistaciae (strain Bp)

Sub-pathway: prephenate from chorismate
Step 1 of 1: Bifunctional chorismate mutase/prephenate dehydratase, gene pheA (bbp_355), UniProt Q89AE5, EC 5.4.99.5, 4.2.1.51
  chorismate = prephenate [RHEA:13897]
  prephenate + H(+) = 3-phenylpyruvate + CO2 + H2O [RHEA:21648]
  Location: Cytoplasm
  Function: Catalyzes the Claisen rearrangement of chorismate to prephenate and the decarboxylation/dehydration of prephenate to phenylpyruvate.
  Evidence for the pathway: by similarity

Pathway: prephenate biosynthesis (metabolic intermediate biosynthesis) in Buchnera aphidicola subsp. Baizongia pistaciae (strain Bp).
